EC 4.1.1.98: 4-hydroxy-3-polyprenylbenzoate decarboxylase (BRENDA)
Reaction: a 4-hydroxy-3-polyprenylbenzoate = a 2-polyprenylphenol + CO2
Class: Lyases > Carbon-carbon lyases > Carboxy-lyases
Synonyms: -hydroxy-3-solanesylbenzoate decarboxylase; 3-octaprenyl-4-hydroxybenzoate decarboxylase, 3-octaprenyl-4-hydroxybenzoate carboxy-lyase, 3-octaprenyl-4-hydroxybenzoate decarboxylase, 4-hydroxy-3-solanesylbenzoate decarboxylase, flavin mononucleotide-dependent aromatic acid decarboxylase, PA0254, PAD1, slr1099, ubiD, ubiX, yigC
KEGG pathways: Biosynthesis of secondary metabolites; Ubiquinone and other terpenoid-quinone biosynthesis
BRENDA pathways: ubiquinone biosynthesis
MetaCyc pathways: plastoquinol-9 biosynthesis II; ubiquinol-10 biosynthesis (early decarboxylation); ubiquinol-7 biosynthesis (early decarboxylation); ubiquinol-8 biosynthesis (early decarboxylation); ubiquinol-9 biosynthesis (early decarboxylation)

Protein in Escherichia coli: studied in [Gulmezian 2007, Leppik 1976]; ecdB (P69772) [Rangarajan 2004]; ubiD (P0AAB4) [Marshall 2017]
Natural substrates and products in Escherichia coli: a 4-hydroxy-3-polyprenylbenzoate -> a 2-polyprenylphenol + CO2 [Rangarajan 2004]
Substrates and products in Escherichia coli: 3-octaprenyl-4-hydroxybenzoate -> 2-octaprenylphenol + CO2 [Gulmezian 2007, Leppik 1976, Rangarajan 2004]
Cofactors in Escherichia coli: FMN (dependent on) [Rangarajan 2004]; FMN (enzyme uses a prenylated FMN cofactor. Formation of holoUbiD requires reconstitution in vitro of the apoUbiD with reduced prenylated FMN. A proton-coupled electron transfer may precede formation of the fully oxidized prenylated FMN) [Marshall 2017]
Metals and ions in Escherichia coli: Mn2+ (for optimal activity the enzyme requires Mn2+) [Leppik 1976]
Activators (+) in Escherichia coli: 2-mercaptoethanol (slight stimulation of activity at 10 mM) [Leppik 1976]; dithiothreitol (maximal stimulation of activity at about 10 mM) [Leppik 1976]; glutathione (slight stimulation of activity at 10 mM) [Leppik 1976]; lipoate (slight (20%) stimulation of activity at 10 mM) [Leppik 1976]; methanol (strong stimulation) [Leppik 1976]; not activated by thiamine diphosphate, coenzyme A, pyridoxamine phosphate, pyridoxall 5'-phosphate, biotin, ascorbic acid, NADH, NADPH, folic acid, FAD, FMN, or glutamate [Leppik 1976]; Phospholipid [Leppik 1976]
Inhibitors (-) in Escherichia coli: EDTA (complete inhibition at 1 mM) [Leppik 1976]; Protamine sulfate (treatment of cell extract with 90% of the volume of protamine sulfate solution needed to completely precipitate nucleic acids results in a loss of more than 95% of the total enzyme activity) [Leppik 1976]
Function in Escherichia coli: malfunction (the Escherichia coli ubiX null mutant accumulates 4-hydroxy-3-octaprenylbenzoic acid, a coenzyme Q8 precursor, and shows decreased UbiG O-methyltransferase activity) [Gulmezian 2007]; metabolism (the enzyme is involved in the decarboxylation step in coenzyme Q biosynthesis) [Gulmezian 2007]; physiological function (the enzyme is required for production of coenzyme Q8 and growth on succinate media) [Gulmezian 2007]
Localisation in Escherichia coli: membrane [Leppik 1976]
Subunits in Escherichia coli: homododecamer (12 * 23175, electron spray ionization mass spectrometry) [Rangarajan 2004]; homododecamer (12 * 23183, calculated from amino acid sequence) [Rangarajan 2004]
Molecular weight in Escherichia coli: 340000 Da (gel filtration) [Leppik 1976]; 23175 Da (12 * 23175, electron spray ionization mass spectrometry) [Rangarajan 2004]; 23183 Da (12 * 23183, calculated from amino acid sequence) [Rangarajan 2004]; 295000 Da (gel filtration) [Rangarajan 2004]
Crystal structure in Escherichia coli: hanging drop vapor diffusion method, using 15% (w/v) PEG 4000, 0.2 M LiSO4, and 0.1 M Hepes buffer (pH 7.0) [Rangarajan 2004]; structures of holoUbiD reveal a relatively open active site potentially occluded from solvent through domain motion [Marshall 2017]
Cloning in Escherichia coli: expressed in Escherichia coli BL21(DE3) cells [Rangarajan 2004]; expression in Escherichia coli [Marshall 2017]
Purification in Escherichia coli: Ni-NTA resin column chromatography and Superose 12 gel filtration [Rangarajan 2004]; UbiD cannot be isolated in an active holoenzyme form. Formation of holoUbiD requires reconstitution in vitro of the apoUbiD with reduced prenylated FMN. The apoenzyme can be readily reconstituted and activated, but in vitro oxidation to the mature prenylated FMN cofactor stalls at formation of a radical prenylated FMN species in holoUbiD [Marshall 2017]
Names used in Escherichia coli: ubiX [Gulmezian 2007, Rangarajan 2004]; 3-octaprenyl-4-hydroxybenzoate carboxy-lyase [Leppik 1976, Rangarajan 2004, Marshall 2017]; PAD1 [Rangarajan 2004]; ubiD [Marshall 2017]

Protein in Colwellia psychrerythraea: ubiX (Q489U8) [Do 2014a, Do 2014b, Do 2015]
Natural substrates and products in Colwellia psychrerythraea: a 4-hydroxy-3-polyprenylbenzoate -> a 2-polyprenylphenol + CO2 [Do 2014b]
Substrates and products in Colwellia psychrerythraea: 3-octaprenyl-4-hydroxybenzoate -> 2-octaprenylphenol + CO2 [Do 2014a]; analysis of the conformational changes upon FMN binding and the enzymatic mechanism at the molecular level, overview [Do 2014b]
Cofactors in Colwellia psychrerythraea: FMN (dependent on) [Do 2014a]; FMN (wild-type CpsUbiX has an FMN:protein molar ratio of 1.028:1. The protein with a V47S single mutation cannot bind FMN and has an FMN:protein molar ratio of 0.086:1) [Do 2014b]; FMN [Do 2015]
Function in Colwellia psychrerythraea: evolution (UbiX belongs to the FMN-dependent decarboxylase family) [Do 2014b]; metabolism (a set of enzymes, UbiA, UbiB, UbiC, UbiD, UbiE, UbiF, UbiG, UbiH and UbiX, catalyze the synthesis of ubiquinone from the compound chorismate. Enzyme UbiX catalyzes and regulates ubiquinone biosynthesis) [Do 2014b]
Variants in Colwellia psychrerythraea: V47S (a FMN-free mutant) [Do 2014a]; V47S (site-directed mutagenesis, the single mutation results in a loss of FMN binding, resulting in the production of FMN-free CpsUbiX protein. The mutation is likely to destabilize FMN-protein interactions without affecting the overall structural folding. The mutant enzyme has an FMN:protein molar ratio of 0.086:1. Wild-type CpsUbiX protein has a yellowish colour, while the V47S mutant does not) [Do 2014b]; V47S (complete loss in FMN binding, crystal structure) [Do 2015]
Subunits in Colwellia psychrerythraea: dodecamer (12 * 22552, calculated from amino acid sequence) [Do 2014a]; dodecamer (12 * 22552, sequence calculation) [Do 2014b]
Molecular weight in Colwellia psychrerythraea: 22552 Da (12 * 22552, calculated from amino acid sequence) [Do 2014a]; 256300 Da (gel filtration) [Do 2014a]; 256300 Da (recombinant wild-type enzyme) [Do 2014b]
pI in Colwellia psychrerythraea: 5.8 (calculated from amino acid sequence) [Do 2014a]; 5.78 (sequence calculation) [Do 2014b]
Crystal structure in Colwellia psychrerythraea: sitting drop vapor diffusion method, using 0.1 M trisodium citrate pH 5.4, 0.5 M ammonium sulfate, 1.2 M lithium sulfate [Do 2014a]; purified recombinant His6-tagged wild-type (FMN-bound) and V47S mutant (FMN-free) enzymes, hanging drop vapour diffusion method, mixing of 800 nl of 21 mg/ml protein solution with 800 nl of reservoir solution containing 200 mM sodium chloride, 100 mM potassium phosphate monobasic/sodium phosphate dibasic, pH 5.8, and 11% w/v PEG 8000, for the wild-type enzyme and 0.1 M trisodium citrate, pH 5.4, 0.5 M ammonium sulfate, and 1.2 M lithium sulfate for the mutant enzyme, 20°C, 3 days, method optimization, X-ray diffraction structrue determination and analysis at 2.0 A and 1.76 A resolution, respectively [Do 2014b]; structures of an FMN-bound wild type form and an FMN-unbound V47S mutant form. UbiX is a dodecameric enzyme, and each monomer possesses a typical Rossmann-fold structure. The FMN-binding domain of UbiX is composed of three neighboring subunits. The highly conserved Gly15, Ser41, Val47, and Tyr171 residues play important roles in FMN binding. The FMN-bound wild type form and the FMN-free form show a significant conformational difference in the C-terminal loop region (comprising residues 170-176 and 195-206) [Do 2015]
Cloning in Colwellia psychrerythraea: expressed in Escherichia coli BL21(DE3) cells [Do 2014a]; gene ubiX, recombinant expression of His6-tagged wild-type and mutant enzymes in Escherichia coli strain BL21(DE3) [Do 2014b]
Purification in Colwellia psychrerythraea: Ni-NTA resin column chromatography and Superdex 200 gel filtration [Do 2014a]; recombinant His6-tagged wild-type and mutant enzymes from Escherichia coli strain BL21(DE3) by nickel affinity chromatography, gel filtration, and ultrafiltration [Do 2014b]
Names used in Colwellia psychrerythraea: flavin mononucleotide-dependent aromatic acid decarboxylase [Do 2014a, Do 2014b]; ubiX [Do 2014a, Do 2014b, Do 2015]; CpsUbiX [Do 2014b]; FMN-dependent aromatic acid decarboxylase [Do 2014b]

Protein in Synechocystis sp.: studied in [Pfaff 2014]
Natural substrates and products in Synechocystis sp.: a 4-hydroxy-3-polyprenylbenzoate -> a 2-polyprenylphenol + CO2 [Pfaff 2014]
Substrates and products in Synechocystis sp.: 4-hydroxy-3-farnesylbenzoate -> ? + CO2 (highest activity with 4-hydroxy-3-farnesylbenzoate) [Pfaff 2014]; 4-hydroxy-3-geranylgeranylbenzoate -> ? + CO2 [Pfaff 2014]; very low specific activity with 4-hydroxy-3-octaprenylbenzoate [Pfaff 2014]
Metals and ions in Synechocystis sp.: the addition of divalent cations does not stimulate the enzyme activity [Pfaff 2014]
Function in Synechocystis sp.: malfunction (disruption of the slr1099 gene results in reduced growth rates and plastoquinone contents) [Pfaff 2014]
Localisation in Synechocystis sp.: membrane [Pfaff 2014]
pH optimum in Synechocystis sp.: 8.5 [Pfaff 2014]
Temperature optimum in Synechocystis sp.: 30 °C [Pfaff 2014]
Cloning in Synechocystis sp.: expressed in Escherichia coli ubiX and ubiD deletion mutant [Pfaff 2014]
Names used in Synechocystis sp.: 4-hydroxy-3-solanesylbenzoate decarboxylase [Pfaff 2014]; slr1099 [Pfaff 2014]

Protein in Pseudomonas aeruginosa: studied in [Jacewicz 2013]
Substrates and products in Pseudomonas aeruginosa: 3-octaprenyl-4-hydroxybenzoate -> 2-octaprenylphenol + CO2 [Jacewicz 2013]
Cofactors in Pseudomonas aeruginosa: the enzyme does not bind FMN [Jacewicz 2013]
Metals and ions in Pseudomonas aeruginosa: Mg2+ (contains a Mg2+ binding site) [Jacewicz 2013]
Subunits in Pseudomonas aeruginosa: homodimer (2 * 57614, SeMet-substituted protein, calculated from amino acid sequence) [Jacewicz 2013]
Molecular weight in Pseudomonas aeruginosa: 57614 Da (2 * 57614, SeMet-substituted protein, calculated from amino acid sequence) [Jacewicz 2013]
Crystal structure in Pseudomonas aeruginosa: sitting drop vapor diffusion method, using 1 M (NH4)2SO4, 0.1 M Bis-Tris, pH 5.5, 1% (w/v) PEG 3350 or 0.1 M HEPES, pH 7.5, 0.2 M MgCl2, 10% (w/v) PEG 400 [Jacewicz 2013]
Cloning in Pseudomonas aeruginosa: expressed in Escherichia coli BL21(DE3) cells [Jacewicz 2013]
Purification in Pseudomonas aeruginosa: Ni-NTA agarose bead chromatography and Sephacryl S200 gel filtration [Jacewicz 2013]
Names used in Pseudomonas aeruginosa: PA0254 [Jacewicz 2013]; ubiD [Jacewicz 2013]

Protein in Chlamydia pneumoniae: studied in [Liu 2006]
Substrates and products in Chlamydia pneumoniae: 3-octaprenyl-4-hydroxybenzoate -> 2-octaprenylphenol + CO2 [Liu 2006]
Cloning in Chlamydia pneumoniae: expressed in Escherichia coli [Liu 2006]
Names used in Chlamydia pneumoniae: 3-octaprenyl-4-hydroxybenzoate decarboxylase [Liu 2006]; ubiD [Liu 2006]; yigC [Liu 2006]

Protein in Chlamydia pneumoniae AR39: studied in [Liu 2006]
Substrates and products in Chlamydia pneumoniae AR39: 3-octaprenyl-4-hydroxybenzoate -> 2-octaprenylphenol + CO2 [Liu 2006]

References:
[Pfaff 2014] Pfaff, C.; Glindemann, N.; Gruber, J.; Frentzen, M.; Sadre, R. Chorismate pyruvate-lyase and 4-hydroxy-3-solanesylbenzoate decarboxylase are required for plastoquinone biosynthesis in the cyanobacterium Synechocystis sp. PCC6803 (2014), J. Biol. Chem., 289, 2675-2686.
[Liu 2006] Liu, J.; Liu, J.H. Ubiquinone (coenzyme Q) biosynthesis in Chlamydophila pneumoniae AR39: identification of the ubiD gene (2006), Acta Biochim. Biophys. Sin. (Shanghai), 38, 725-730.
[Do 2014a] Do, H.; Lee, C.W.; Han, S.J.; Lee, S.G.; Kim, H.J.; Park, H.; Lee, J.H. Purification, crystallization and preliminary X-ray crystallographic studies of FMN-bound and FMN-free forms of aromatic acid decarboxylase (CpsUbiX) from the psychrophilic bacterium Colwellia psychrerythraea 34H (2014), Acta Crystallogr. Sect. F, 70, 215-220.
[Gulmezian 2007] Gulmezian, M.; Hyman, K.R.; Marbois, B.N.; Clarke, C.F.; Javor, G.T. The role of UbiX in Escherichia coli coenzyme Q biosynthesis (2007), Arch. Biochem. Biophys., 467, 144-153.
[Leppik 1976] Leppik, R.; Young, I.; Gibson, F. Membrane associated reactions in ubiquinone biosynthesis in Escherichia coli. 3-Octaprenyl-4-hydroxybenzoate carboxy lyase (1976), Biochim. Biophys. Acta, 436, 800-810.
[Jacewicz 2013] Jacewicz, A.; Izumi, A.; Brunner, K.; Schnell, R.; Schneider, G. Structural insights into the UbiD protein family from the crystal structure of PA0254 from Pseudomonas aeruginosa (2013), PLoS ONE, 8, e63161.
[Rangarajan 2004] Rangarajan, E.S.; Li, Y.; Iannuzzi, P.; Tocilj, A.; Hung, L.W.; Matte, A.; Cygler, M. Crystal structure of a dodecameric FMN-dependent UbiX-like decarboxylase (Pad1) from Escherichia coli O157: H7 (2004), Protein Sci., 13, 3006-3016.
[Do 2014b] Do, H.; Lee, C.W.; Han, S.J.; Lee, S.G.; Kim, H.J.; Park, H.; Lee, J.H. Purification, crystallization and preliminary X-ray crystallographic studies of FMN-bound and FMN-free forms of aromatic acid decarboxylase (CpsUbiX) from the psychrophilic bacterium Colwellia psychrerythraea 34H (2014), Acta Crystallogr. Sect. F, 70, 215-220 .
[Marshall 2017] Marshall, S.; Fisher, K.; Cheallaigh, A.; White, M.; Payne, K.; Parker, D.; Rigby, S.; Leys, D. Oxidative maturation and structural characterization of prenylated FMN binding by UbiD, a decarboxylase involved in bacterial ubiquinone biosynthesis (2017), J. Biol. Chem., 292, 4623-4637 .
[Do 2015] Do, H.; Kim, S.; Lee, C.; Kim, H.; Park, H.; Kim, H.; Park, H.; Park, H.; Lee, J. Crystal structure of UbiX, an aromatic acid decarboxylase from the psychrophilic bacterium Colwellia psychrerythraea that undergoes FMN-induced conformational changes (2015), Sci. Rep., 5, 8196 .